Metabolic disturbance and pathway activation in the Acsl1T−/− heart
Mouse Cardiac Acyl Coenzyme A Synthetase 1 Deficiency Impairs Fatty Acid Oxidation and Induces Cardiac Hypertrophy  . Jessica M. Ellis, et al. Mol Cell Biol. 2011 Mar;31(6):1252-1262. PMC3067914, FIG. 7

Overview of metabolic disturbance and pathway activation in the Acsl1T−/− heart. The loss of ACSL1 prevents uptake and activation of fatty acids (FAs) for oxidation. Other ACSL isoforms (ACSLx) activate FAs that are used for triacylglycerol (TAG) and phospholipid (PL) synthesis. The inability of Acsl1T−/− heart to oxidize FA is compensated for by increased glucose and amino acid catabolism. The shift in oxidative metabolism leads to reduced AMPK phosphorylation and the activation of the mTOR pathway causes cardiac hypertrophy in Acsl1T−/− and Acsl1H−/− mice. S6 Kinase-P, S6 kinase phosphorylation; Glucose 6-P, glucose-6-phosphate.

Candidate Mus musculus genes, from OCR of the figure and alias matching: Mtor, Acsl1, Tag
